Organism: Mycobacterium tuberculosis (strain CDC 1551 / Oshkosh)

Sub-pathway: (S)-malate from isocitrate
Step 1 of 2: Isocitrate lyase 1, gene icl1 (MT0483), UniProt P9WKK6, EC 4.1.3.1, 4.1.3.30
  D-threo-isocitrate = glyoxylate + succinate [RHEA:13245] PMID:10572116, PMID:16879647
  (2S,3R)-3-hydroxybutane-1,2,3-tricarboxylate = pyruvate + succinate [RHEA:16809] PMID:16879647
  Cofactors: Mg(2+)
  Regulation: Inhibited by itaconate, itaconic anhydride, bromopyruvate and 3-nitropropionate (3-NP), when M.tuberculosis grows on fatty acids, but not on glucose. At 5 mM, oxalate and malate also inhibit the activity to approximately 50%.
  Function: Involved in the persistence and virulence of M.tuberculosis. Catalyzes the reversible formation of succinate and glyoxylate from isocitrate, a key step of the glyoxylate cycle, which operates as an anaplerotic route for replenishing the tricarboxylic acid cycle during growth on fatty acid substrates. It also catalyzes the formation of pyruvate and succinate from 2-methylisocitrate, a key step in the methylcitrate cycle (propionate degradation route).
  Evidence for the pathway: curator inference (PMID:16879647)
Step 1 of 2: Isocitrate lyase 2, gene icl2 (MT1966), UniProt Q8VJU4, EC 4.1.3.1
  D-threo-isocitrate = glyoxylate + succinate [RHEA:13245] PMID:10572116, PMID:16879647
  Cofactors: Mg(2+)
  Regulation: Inhibited by itaconate, itaconic anhydride, bromopyruvate and 3-nitropropionate (3-NP), when M.tuberculosis grows on fatty acids, but not on glucose. Succinate at 5 mM inhibits the activity to approximately 50%.
  Function: Involved in the persistence and virulence of M.tuberculosis. Catalyzes the reversible formation of succinate and glyoxylate from isocitrate, a key step of the glyoxylate cycle, which operates as an anaplerotic route for replenishing the tricarboxylic acid cycle during growth on fatty acid substrates.
  Evidence for the pathway: curator inference (PMID:16879647)
Step 2 of 2: Malate synthase G, gene glcB (MT1885), UniProt P9WK16, EC 2.3.3.9
  glyoxylate + acetyl-CoA + H2O = (S)-malate + CoA + H(+) [RHEA:18181] PMID:12393860
  Cofactors: Mg(2+), Mn(2+)
  Regulation: By bromopyruvate, oxalate, and phosphoenolpyruvate. Malate inhibits the activity to 50% at 1 mM concentration. Glycolate inhibits only at fairly high concentrations.
  Location: Cytoplasm
  Evidence for the pathway: by sequence model

Pathway: glyoxylate cycle (carbohydrate metabolism) in Mycobacterium tuberculosis (strain CDC 1551 / Oshkosh).
